Generalized pustular psoriasis
Organism: Homo sapiens
Source: DisGeNet, disease

Members (10):
AP1S3, CARD14, IL36RN, MSMO1, PSTPIP1, SLC39A4, STAT2, TRAF3IP2, TRPV3, ZNF750